Target: BTN3A1
Organism: Homo sapiens
Identifier: O00481
Protein name: Butyrophilin subfamily 3 member A1

Regulation collected from pathway and interaction resources:
1. CDH9 (Cadherin-9) acts on BTN3A1 [Cellinker; PMID 32589946]
2. ST14 (Suppressor of tumorigenicity 14 protein) acts on BTN3A1 [Cellinker; PMID 32589946]
3. TGOLN2 (Trans-Golgi network integral membrane protein 2) acts on BTN3A1 [Cellinker; PMID 32589946]
4. Binding partners, no direction known: BTN3A2 [HINT, IntAct; PMID 29339503, 33961781]; PPL [IntAct, Lit-BM-17; PMID 25637025]

Intercellular roles and location: adhesion, cell adhesion, cell surface, cell surface ligand, extracellular, plasma membrane, plasma membrane transmembrane, receptor, transmembrane, transmembrane predicted